Ligand: lerociclib
Type: synthetic organic, approved drug

Targets:
1. cyclin dependent kinase 4 [CDK4] (inhibitor, inhibition; pIC50 9.0; human)
2. cyclin dependent kinase 6 [CDK6] (inhibitor, inhibition; pIC50 8.3; human)